Reaction: H(+) (MNXM1) + 7-dehydrocholesterol (MNXM730454) + NADPH (MNXM738702) = NADP(+) (MNXM5) + cholesterol (MNXM726122)
Mass and charge balanced.
Compounds:
- H(+) (MNXM1; mnx:PROTON), H, charge 1, SMILES [H+]
- 7-dehydrocholesterol (MNXM730454; chebi:17759), C27H44O, charge 0, SMILES CC(C)CCC[C@@H](C)[C@H]1CC[C@H]2C3=CC=C4C[C@@H](O)CC[C@]4(C)[C@H]3CC[C@]12C
- NADPH (MNXM738702; chebi:57783), C21H26N7O17P3, charge -4, SMILES NC(=O)C1=CN([C@@H]2O[C@H](COP(=O)([O-])OP(=O)([O-])OC[C@H]3O[C@@H](N4C=NC5=C4N=CN=C5N)[C@H](OP(=O)([O-])[O-])[C@@H]3O)[C@@H](O)[C@H]2O)C=CC1
- NADP(+) (MNXM5; chebi:58349), C21H25N7O17P3, charge -3, SMILES NC(=O)C1=CC=C[N+]([C@@H]2O[C@H](COP(=O)([O-])OP(=O)([O-])OC[C@H]3O[C@@H](N4C=NC5=C4N=CN=C5N)[C@H](OP(=O)([O-])[O-])[C@@H]3O)[C@@H](O)[C@H]2O)=C1
- cholesterol (MNXM726122; chebi:16113), C27H46O, charge 0, SMILES CC(C)CCC[C@@H](C)[C@H]1CC[C@H]2[C@@H]3CC=C4C[C@@H](O)CC[C@]4(C)[C@H]3CC[C@]12C

The same reaction in each source database:
- BiGG: Nicotinamide adenine dinucleotide phosphate + Chsterol c = H+ + Nicotinamide adenine dinucleotide phosphate - reduced + Cholesta-5,7-dien-3beta-ol
- KEGG: Cholesterol + NADP+ <=> 7-Dehydrocholesterol + NADPH + H+
- MetaCyc: cholesterol + NADP+ <= 7-dehydrocholesterol + NADPH + H+
- Rhea: cholesterol + NADP(+) = 7-dehydrocholesterol + NADPH + H(+)
- ModelSEED: NADP + Cholesterol = NADPH + H+ + Provitamin D3
- VMH: cholesta-5,7-dien-3beta-ol + h + Nicotinamide adenine dinucleotide phosphate - reduced => Nicotinamide adenine dinucleotide phosphate + cholesterol
- VMH: h + Nicotinamide adenine dinucleotide phosphate - reduced + cholesta-5,7-dien-3beta-ol => Nicotinamide adenine dinucleotide phosphate + cholesterol

Names: 7-dehydrocholesterol reductase; Cholesterol:NADP+ Delta7-Oxidoreductase; cholesterol:NADP+ delta7-oxidoreductase; Cholesterol:NADP+ delta7-oxidoreductase; R01456; RXN66-323.r; RXN66-323.e
EC numbers: 1.3.1.21 (7-dehydrocholesterol reductase)
Source identifiers: BiGG DHCR72r, BiGG HMR_1565, KEGG R01456, MetaCyc RXN66-323, Rhea 23984, ModelSEED rxn01062, ModelSEED rxn26967, ModelSEED rxn38682, VMH DHCR72r, VMH HMR_1565
MetaNetX MNXR147315
